RAPSN (Homo sapiens): relations recorded in Comparative Toxicogenomics Database

RAPSN is affected by 17beta-estradiol [PMID 31614463]; aristolochic acid A [PMID 33212167]; benzo[a]pyrene [PMID 27901495]; ozone [PMID 35430440]; quercetin [PMID 21632981]; urethane [PMID 28818685]; valproic acid [PMID 29154799].